One subsystem of OptFlux repository model iCY1106, a genome-scale metabolic model of an organism that the file does not name: 29 reactions and 33 genes.

- H+ + water + 2'-deoxycytidine 5'-monophosphate → orthophosphate + deoxycytidine in the cytoplasm. 5-nucleotidase (EC 3.1.3.5), encoded by (MA-073-322) or (MA-317-43).
- H+ + water + deoxycytidine → ammonia + deoxyuridine in the cytoplasm. cytidine deaminase (EC 3.5.4.5), encoded by (MA-072-13) or (MA-189-281).
- d-ribose 5-phosphate + uracil ⇌ water + pseudouridine 5'-phosphate in the cytoplasm. pseudouridine-5-phosphate glycosidase (EC 3.2.-.-), encoded by MA-189-313.
- UDP C9H11N2O12P2 + reduced thioredoxin → H+ + water + oxidized thioredoxin + 2'-deoxyuridine 5'-diphosphate in the cytoplasm. ribonucleoside-diphosphate reductase (EC 1.17.4.1), encoded by MA-055-211 and MA-120-138 and MA-182-69 and MA-323-58.
- adenosine 5'-triphosphate + H+ + deoxyuridine 5'-phosphate ⇌ adenosine 5'-diphosphate + 2'-deoxyuridine 5'-diphosphate in the cytoplasm. dTMP kinase (EC 2.7.4.9), encoded by MA-182-248.
- adenosine 5'-diphosphate + CDP C9H12N3O11P2 ⇌ adenosine 5'-triphosphate + H+ + cytidine-5'-monophosphate in the cytoplasm. Cytidylate kinase (EC 2.7.4.14), encoded by (MA-072-338) or (MA-320-11).
- adenosine 5'-diphosphate + UDP C9H11N2O12P2 ⇌ adenosine 5'-triphosphate + 2 H+ + uridine 5'-monophosphate in the cytoplasm. Cytidylate kinase (EC 2.7.4.14), encoded by (MA-072-338) or (MA-320-11).
- adenosine 5'-triphosphate + 2'-deoxycytidine 5'-monophosphate ⇌ adenosine 5'-diphosphate + 2'-deoxycytidine 5'-diphosphate in the cytoplasm. cytidylate kinase (EC 2.7.4.14), encoded by (MA-072-338) or (MA-320-11).
- adenosine 5'-triphosphate + water + uridine 5'-triphosphate + l-glutamine → H+ + adenosine 5'-diphosphate + orthophosphate + l-glutamate + CTP C9H12N3O14P3 in the cytoplasm. CTP synthase (EC 6.3.4.2), encoded by (MA-055-249) or (MA-182-324).
- adenosine 5'-triphosphate + uridine → H+ + adenosine 5'-diphosphate + uridine 5'-monophosphate in the cytoplasm. Uridine kinase (EC 2.7.1.48), encoded by MA-334-463.
- 5-phospho-alpha-d-ribose 1-diphosphate + uracil ⇌ diphosphate + uridine 5'-monophosphate in the cytoplasm. uracil phosphoribosyltransferase (EC 2.4.2.9), encoded by (MA-182-156) or (MA-184-253).
- adenosine 5'-triphosphate + H+ + deoxythymidine 5'-phosphate → adenosine 5'-diphosphate + deoxythymidine 5'-diphosphate in the cytoplasm. dTMP kinase (EC 2.7.4.9), encoded by MA-182-248.
- adenosine 5'-triphosphate + Pseudouridine → H+ + adenosine 5'-diphosphate + pseudouridine 5'-phosphate in the cytoplasm. pseudouridine kinase (EC 2.7.1.83), encoded by MA-189-314.
- adenosine 5'-triphosphate + uridine 5'-triphosphate + ammonia → H+ + adenosine 5'-diphosphate + orthophosphate + CTP C9H12N3O14P3 in the cytoplasm. CTP synthase (EC 6.3.4.2), encoded by (MA-055-249) or (MA-182-324).
- H+ + water + cytidine-5'-monophosphate → orthophosphate + cytidine in the cytoplasm. 5-nucleotidase (EC 3.1.3.5), encoded by MA-067-367.
- GTP C10H12N5O14P3 + cytidine → H+ + GDP C10H12N5O11P2 + cytidine-5'-monophosphate in the cytoplasm. Uridine kinase (EC 2.7.1.48), encoded by MA-334-463.
- H+ + water + cytidine → ammonia + uridine in the cytoplasm. cytidine deaminase (EC 3.5.4.5), encoded by (MA-072-13) or (MA-189-281).
- GTP C10H12N5O14P3 + uridine → H+ + GDP C10H12N5O11P2 + uridine 5'-monophosphate in the cytoplasm. Uridine kinase (EC 2.7.1.48), encoded by MA-067-34.
- H+ [cytoplasm] + water [extracellular] + cytidine-5'-monophosphate [extracellular] → orthophosphate [extracellular] + cytidine [extracellular]. 5-nucleotidase (EC 3.1.3.5), encoded by (MA-073-322) or (MA-317-43).
- water + (s)-dihydroorotate ⇌ H+ + n-carbamoyl-l-aspartate in the mitochondrion. Dihydroorotase (EC 3.5.2.3), encoded by MA-326-6.
- water + (s)-dihydroorotate ⇌ H+ + n-carbamoyl-l-aspartate in the cytoplasm. Dihydroorotase (EC 3.5.2.3), encoded by (MA-326-6) or (MA-213-659).
- oxygen + (s)-dihydroorotate ⇌ hydrogen peroxide + orotate in the mitochondrion. dihydroorotate dehydrogenase (EC 1.3.98.1), encoded by MA-182-252.
- 5-phospho-alpha-d-ribose 1-diphosphate + orotate ⇌ diphosphate + orotidine 5'-phosphate in the cytoplasm. Orotate phosphoribosyltransferase (EC 2.4.2.10), encoded by MA-112-189.
- H+ + orotidine 5'-phosphate → carbon dioxide + uridine 5'-monophosphate in the cytoplasm. Orotidine-5-phosphate decarboxylase (EC 4.1.1.23), encoded by MA-162-398.
- water + 2'-deoxyuridine 5'-triphosphate → H+ + diphosphate + deoxyuridine 5'-phosphate in the cytoplasm. dUTP pyrophosphatase (EC 3.6.1.23), encoded by MA-073-385.
- 5,10-methylenetetrahydrofolate + deoxyuridine 5'-phosphate → deoxythymidine 5'-phosphate + 7,8-dihydrofolate in the cytoplasm. Thymidylate synthase (EC 2.1.1.45), encoded by MA-334-356.
- H+ + water + 2'-deoxycytidine 5'-monophosphate → ammonia + deoxyuridine 5'-phosphate in the cytoplasm. dCMP deaminase (EC 3.5.4.12), encoded by MA-182-355.
- NADH + 2 Ferricytochrome b5 → H+ + nad+ + 2 Ferrocytochrome b5 in the cytoplasm. cytochrome-b5 reductase (EC 1.6.2.2), encoded by (MA-067-137) or (MA-112-310) or (MA-213-123) or (MA-334-378) or (MA-334-471).
- NADH + 2 Ferricytochrome b5 → nad+ + H+ + 2 Ferrocytochrome b5 in the mitochondrion. cytochrome-b5 reductase (EC 1.6.2.2), encoded by (MA-112-310) or (MA-213-123) or (MA-334-471).

Genes: MA-073-322, MA-317-43, MA-189-313, MA-055-211, MA-120-138, MA-182-69, MA-323-58, MA-067-367, MA-326-6, MA-213-659, MA-182-252, MA-112-189, MA-162-398, MA-072-338, MA-320-11, MA-055-249, MA-182-324, MA-067-34, MA-334-463, MA-182-156, MA-184-253, MA-073-385, MA-334-356, MA-072-13, MA-189-281, MA-182-355, MA-182-248, MA-189-314, MA-067-137, MA-112-310, MA-213-123, MA-334-378, MA-334-471

Subsystem: Nucleotide Metabolism:Pyrimidine metabolism